SynGO synapse annotation of Rpl15
Organism: Mus musculus
Type: Gene Ontology causal activity model
Rationale: 14/5/2018 Pim rule: NAS_CPLX_2 rationale: Polyribosomes are present in dendritic spines (PMID:12165474, electron microscopy). The ribosome is the central holoenzyme in the process of "translation (GO:0006412)". RL15 is a generally accepted constituent of the ribosome that together with other ribosomal subunits contributes to the intrinsic activity of the ribosomal complex.. No functions of RL15 are known independent from the ribosomal complex. Inference to term "translation (GO:0006412)" occurs_in "postsynapse (GO:0098794:)" is trivial. C_ref CC: PMID:12165474 (dendritic spine head) P_inf CC: SynGO ID #3146 P_inf CC additional: - Distler et al.(2014), PMID:25211037, Table S1, prep:synapse Complex membership: RL15 protein is a fixed member of the 60S ribosomal subunit complex. - Shown in crystal structure (PMID:28138070, see Fig.1, name: eL15) - GO annotations to "structural constituent of ribosome (GO:0003735)" (ISO and IEA). Experimental description: "In-depth protein profiling of the postsynaptic density from mouse hippocampus using data-independent acquisition proteomics."
Gene products: Rpl15

Annotated activities:
1. activity of Rpl15 [author statement without traceable support: PMID 25211037]
   part of: translation at postsynapse [PMID 25211037]